sox21b (ZFIN:ZDB-GENE-040429-1)
GO-CAM causal activity model. Organism: Danio rerio.

Annotated activities:
- sox21b acts causally upstream of or within lens development in camera-type eye [mutant phenotype: PMID 22387845]